Organism: Homo sapiens

Receptors in cell-cell communication lists:
- HJV (Hemojuvelin): listed by ConnectomeDB2025, NicheNet v2; PMID 18976966

Ligand: TMPRSS6
Protein name: Transmembrane protease serine 6